EC 2.3.1.129: acyl-[acyl-carrier-protein]-UDP-N-acetylglucosamine O-acyltransferase (BRENDA) (part 3 of 3)
Reaction: (R)-3-hydroxytetradecanoyl-[acyl-carrier protein] + UDP-N-acetyl-alpha-D-glucosamine = an [acyl-carrier protein] + UDP-3-O-[(3R)-3-hydroxytetradecanoyl]-N-acetyl-alpha-D-glucosamine

Smith, E.W.; Zhang, X.; Behzadi, C.; Andrews, L.D.; Cohen, F.; Chen, Y. Structures of Pseudomonas aeruginosa LpxA reveal the basis for its substrate selectivity (2015), Biochemistry, 54, 5937-5948.
Organisms: Pseudomonas aeruginosa, Pseudomonas aeruginosa PA7
Protein: lpxA (A6V1E4) [Pseudomonas aeruginosa, Pseudomonas aeruginosa PA7]
Crystal structure: structures of apo protein, substrate complex with UDP-GlcNAc, and product complex with UDP-3-O-(R-3-hydroxydecanoyl)-GlcNAc. Catalytic His121 is involved in activating the UDP-GlcNAc 3-hydroxyl group for nucleophilic attack during the reaction. Met169 serves to constrain the length of the acyl chain and thus functions as the so-called hydrocarbon ruler. The purported oxyanion hole, formed by the backbone amide group of Gly139, displays a different conformation in Pseudomonas aeruginosa LpxA, which suggests flexibility of this structural feature important for catalysis and the potential need for substrate-induced conformational change in catalysis [Pseudomonas aeruginosa]
Names used: LpxA [Pseudomonas aeruginosa]

Jenkins, R.J.; Heslip, K.A.; Meagher, J.L.; Stuckey, J.A.; Dotson, G.D. Structural basis for the recognition of peptide RJPXD33 by acyltransferases in lipid A biosynthesis (2014), J. Biol. Chem., 289, 15527-15535.
Organisms: Escherichia coli
Protein: lpxA (P0A722)
Crystal structure: structure in complex with peptide RJPXD33 at 1.9 A resolution. Results suggest that the peptide binds in a unique modality that mimics (R)-beta-hydroxyacyl pantetheine binding to LpxA. REsidue H160 changes its conformation upon binding of peptide. Overlay of the LpxA RJPXD33 structure with LpxD, EC 2.31.191, identifies a complementary peptide binding pocket within LpxD and serves as a model for characterization of RJPXD33 binding to LpxD

Joo, S.H.; Chung, H.S. Crystal structure and activity of Francisella novicida UDP-N-acetylglucosamine acyltransferase (2016), Biochem. Biophys. Res. Commun., 478, 1223-1229 .
Organisms: Francisella tularensis subsp. novicida
Substrates and products: R,S-3-hydroxypalmitoyl-ACP + UDP-N-acetyl-alpha-D-glucosamine -> ACP + UDP-3-O-(3-hydroxypalmitoyl)-N-acetyl-alpha-D-glucosamine
Specific activity: 0.0021 µmol/min/mg (pH 7.4, 30°C)
Function: physiological function (Francisella novicida LpxA functionally complements an Escherichia coli LpxA knockout mutant and efficiently transfers 3-OH-myristoylate as well as 3-OH-palmitate in Echerichia coli. The acyl chain length of lipid A is determined by several factors including acyl chain selectivity of LpxA and downstream enzymes, as well as the composition of the acyl-ACP pool in vivo)
Crystal structure: structure to 2.06 A resolution. The supposed ruler residues for hydrocarbon length, L171 in one monomer and H168 in the adjacent monomer in a functional trimer of LpxA, are located just 3.8 A apart that renders not enough space for binding of 3-OH-laurate or longer acyl chains
Cloning: expression in Escherichia coli
Names used: LpxA

Bhaskar, B.; Babu, T.; Rammohan, A.; Zheng, G.; Zyryanov, G.; Gu, W. Structure-based virtual screening of Pseudomonas aeruginosa Lpxa inhibitors using pharmacophore-based approach (2020), Biomolecules, 10, 266 .
Organisms: Pseudomonas aeruginosa, Pseudomonas aeruginosa PA7
Protein: lpxA (A6V1E4) [Pseudomonas aeruginosa, Pseudomonas aeruginosa PA7]
Inhibitors (-): (3aR,10aR,13aR,20aR)-2,12-dimethyldecahydro-1H,10aH-[1,4,7,10,13,16]hexaoxacyclooctadecino[11,12-c:2,3-c']dipyrrole-1,3,11,13(2H,12H,13aH)-tetrone (compound identified using a complex-based pharmacophore model. Compound shows selective inhibition properties with essential residues in the pocket. The compound complies with the Lipinski rule showing no toxicity and drug likeness properties) [Pseudomonas aeruginosa]; (3Z,5Z,7S,8S,9S,11Z,13E,15S,16S)-16-[(2R,3S,4R,6E,8S,9S)-3,9-dihydroxy-4,8-dimethyl-5-oxodec-6-en-2-yl]-8-hydroxy-3,15-dimethoxy-5,7,9,11-tetramethyl-1-oxacyclohexadeca-3,5,11,13-tetraen-2-one (compound identified using a complex-based pharmacophore model. Compound shows selective inhibition properties with essential residues in the pocket. The compound complies with the Lipinski rule showing no toxicity and drug likeness properties) [Pseudomonas aeruginosa]; 2-[[2-[(benzenesulfonyl)oxy]ethyl](phenyl)amino]ethyl 4-methylbenzene-1-sulfonate (compound identified using a complex-based pharmacophore model. Compound shows selective inhibition properties with essential residues in the pocket. The compound complies with the Lipinski rule showing no toxicity and drug likeness properties) [Pseudomonas aeruginosa]; 5-amino-4-hydroxy-3-[(E)-[8-hydroxy-6-(hydroxysulfonothioyl)-3-sulfonaphthalen-1-yl]diazenyl]naphthalene-2,7-disulfonic acid (compound identified using a complex-based pharmacophore model. Compound shows selective inhibition properties with essential residues in the pocket. The compound complies with the Lipinski rule showing no toxicity and drug likeness properties) [Pseudomonas aeruginosa]; 7-[3-([(2S)-2-hydroxy-2-[4-hydroxy-3-(hydroxymethyl)phenyl]ethyl]amino)propyl]-1,3-dimethyl-3,7-dihydro-1H-purine-2,6-dione (compound identified using a complex-based pharmacophore model. Compound shows selective inhibition properties with essential residues in the pocket. The compound complies with the Lipinski rule showing no toxicity and drug likeness properties) [Pseudomonas aeruginosa]; N-(2-hydroxyethyl)-N'-(2,3,5,6,8,9,11,12-octahydro-1,4,7,10,13-benzopentaoxacyclopentadecin-15-yl)urea (compound identified using a complex-based pharmacophore model. Compound shows selective inhibition properties with essential residues in the pocket. The compound complies with the Lipinski rule showing no toxicity and drug likeness properties) [Pseudomonas aeruginosa]; N-(2-[[(6-chloro-2H,4H-1,3-benzodioxin-8-yl)methyl]sulfanyl]phenyl)-N'-(3,4-dichlorophenyl)thiourea (compound identified using a complex-based pharmacophore model. Compound shows selective inhibition properties with essential residues in the pocket. The compound complies with the Lipinski rule showing no toxicity and drug likeness properties) [Pseudomonas aeruginosa]; N1-(4,4-dihydroxybutyl)-N4-(2,2-dihydroxyethyl)benzene-1,4-disulfonamide (compound identified using a complex-based pharmacophore model. Compound shows selective inhibition properties with essential residues in the pocket. The compound complies with the Lipinski rule showing no toxicity and drug likeness properties) [Pseudomonas aeruginosa]; tris[2-[2-(2-hydroxyethoxy)ethoxy]ethyl] phosphate (compound identified using a complex-based pharmacophore model. Compound shows selective inhibition properties with essential residues in the pocket. The compound complies with the Lipinski rule showing no toxicity and drug likeness properties) [Pseudomonas aeruginosa]
Names used: LpxA [Pseudomonas aeruginosa]

Pratap, S.; Kesari, P.; Yadav, R.; Dev, A.; Narwal, M.; Kumar, P. Acyl chain preference and inhibitor identification of Moraxella catarrhalis LpxA Insight through crystal structure and computational studies (2017), Int. J. Biol. Macromol., 96, 759-765 .
Organisms: Moraxella catarrhalis, Moraxella catarrhalis BBH18
Protein: D5VAW8 [Moraxella catarrhalis, Moraxella catarrhalis BBH18]
Substrates and products: (R)-3-hydroxydodecanoyl-[acyl-carrier protein] + UDP-N-acetyl-alpha-D-galactosamine -> [acyl-carrier protein] + UDP-3-O-(3-hydroxydodecanoyl)-N-acetyl-alpha-D-galactosamine [Moraxella catarrhalis, Moraxella catarrhalis BBH18]; (R)-3-hydroxydodecanoyl-[acyl-carrier protein] + UDP-N-acetyl-alpha-D-glucosamine -> [acyl-carrier protein] + UDP-3-O-(3-hydroxydodecanoyl)-N-acetyl-alpha-D-glucosamine [Moraxella catarrhalis, Moraxella catarrhalis BBH18]; LpxA displays better binding affinity with UDP-GlcNAc than with UDP-GalNAc. Binding of UDP-GlcNActo LpxA is driven by a very favorable enthalpy change(DeltaH = ?6.03 kcal/mol) with a dissociation constant of 22.62 microM. One monomer of McLpxA binds to one molecule ofUDP-GlcNAc [Moraxella catarrhalis, Moraxella catarrhalis BBH18]
Inhibitors (-): 1-benzoyl-2-(1H-indol-3-ylmethyl)-4-(2-oxo-2-(1-pyrrolidinyl)ethyl)-3-piperidinol (binding energy score of 4.01. In docked pose, the pyrrolidine ring of the molecule is positioned along H120 of chain A and the indole ring is placed towards chain E. It forms hydrogen bonds with H120 (NE atom) and Q156 (OE1 atom), G139 (N backbone) from chain A and G150 (N backbone) of chain E) [Moraxella catarrhalis]; 3-((3-(((3,4-dichlorophenoxy)acetyl)amino)-15-pyridin-1-yl)methyl)benzenesulfonyl fluoride (binding energy score of 4.4. The dichlorophenoxy-acetyl-amino group occupies a position similar to that of the uridine moiety of the nucleotide substrate. The chlorine atom forms hydrophobic interactions with I147, M165 and V129 of chain E whereas the sulfur group forms pi-sulfur interaction with H120 of chain A) [Moraxella catarrhalis]; erythroskyrin (binding energy score of ?4.17, spans between two subunits of LpxA interacting with Q68 (OE1 and OE2 atom), L70 (N backbone) and H120 (NE2 atom) of chain A and G196 (backbone O), K200 (NZ atom) of chain E) [Moraxella catarrhalis]
Subunits: trimer (3 * 28000, calculated from sequence) [Moraxella catarrhalis]
Molecular weight: 84000 Da (gel filtration) [Moraxella catarrhalis]
Crystal structure: the residues D69, L70, K71, H117, H120,G138, H139, Q156 from one chain and N193, R199 from the adjacent chain form the active site and play crucial role in substrate positioningand catalysis [Moraxella catarrhalis]
Cloning: expression in Escherichia coli [Moraxella catarrhalis]
Names used: LpxA [Moraxella catarrhalis]

Kim, S.; Yoon, H.; Ryu, S. New virulence factor CSK29544_02616 as LpxA binding partner in Cronobacter sakazakii (2018), Sci. Rep., 8, 835 .
Organisms: Cronobacter sakazakii
Function: physiological function (enzyme interacts with virulence factor CSK29544_02616, i.e. Labp. Labp increases the enzymatic activity of LpxA without influencing its expression)
Subunits: x * 28000, SDS-PAGE
Names used: LpxA

Dangkulwanich, M.; Raetz, C.R.H.; Williams, A.H. Structure guided design of an antibacterial peptide that targets UDP-N-acetylglucosamine acyltransferase (2019), Sci. Rep., 9, 3947 .
Organisms: Escherichia coli
Protein: lpxA (P0A722)
Substrates and products: (R)-3-hydroxydodecanoyl-[acyl-carrier protein] + UDP-N-acetyl-alpha-D-glucosamine -> [acyl-carrier protein] + UDP-3-O-(3-hydroxydodecanoyl)-N-acetyl-alpha-D-glucosamine
Inhibitors (-): WMLDPIAGKWSR
IC50: 0.00005 mM for WMLDPIAGKWSR (pH 8.0, 30°C)
Crystal structure: in complex with inhibitor peptide WMLDPIAGKWSR, to 1.6 A resolution. The peptide is located at the interface of each adjacent subunit and interacts with residues from both sides. It occupies part of the ACP binding site
Cloning: expression in Escherichia coli
Names used: LpxA